Organism: Rickettsia rickettsii (strain Iowa)

Sub-pathway: coproporphyrinogen-III from 5-aminolevulinate
Step 2 of 4: Porphobilinogen deaminase, gene hemC (RrIowa_0898), UniProt B0BY00, EC 2.5.1.61
  4 porphobilinogen + H2O = hydroxymethylbilane + 4 NH4(+) [RHEA:13185]
  Cofactors: dipyrromethane
  Function: Tetrapolymerization of the monopyrrole PBG into the hydroxymethylbilane pre-uroporphyrinogen in several discrete steps.
  Evidence for the pathway: by sequence model
Step 4 of 4: Uroporphyrinogen decarboxylase, gene hemE (RrIowa_1604), UniProt B0BVQ6, EC 4.1.1.37
  uroporphyrinogen III + 4 H(+) = coproporphyrinogen III + 4 CO2 [RHEA:19865]
  Location: Cytoplasm
  Function: Catalyzes the decarboxylation of four acetate groups of uroporphyrinogen-III to yield coproporphyrinogen-III.
  Evidence for the pathway: by sequence model

Sub-pathway: protoporphyrinogen-IX from coproporphyrinogen-III (O2 route)
Step 1 of 1: Oxygen-dependent coproporphyrinogen-III oxidase, gene hemF (RrIowa_1598), UniProt B0BVQ3, EC 1.3.3.3
  coproporphyrinogen III + O2 + 2 H(+) = protoporphyrinogen IX + 2 CO2 + 2 H2O [RHEA:18257]
  Cofactors: a divalent metal cation
  Location: Cytoplasm
  Evidence for the pathway: by sequence model

Pathway: protoporphyrin-IX biosynthesis (porphyrin-containing compound metabolism) in Rickettsia rickettsii (strain Iowa).
